Pathway figure: Biosynthetic pathway of galactinol, raffinose, and stachyose in plants
Paper: Galactinol and Raffinose Constitute a Novel Function to Protect Plants from Oxidative Damage. Ayako Nishizawa, et al. Plant Physiol. 2008 Jul;147(3):1251-1263. PMC2442551, F1
